Biosynthetic pathway involving caffeine
Identifying enriched drug fragments as possible candidates for metabolic engineering. Sunandini Sharma, et al. BMC Med Genomics. 2016;9(Suppl 2):46. PMC4980782, F6

Biosynthetic pathway involving caffeine. Information about the biosynthetic pathway of the enriched fragment caffeine in C. irrawadiensis was obtained from Retropath (top). The biosynthetic pathways from caffeine to xanthine, theophylline, and 1-methyluric acid were obtained from Pathpred (bottom)
